MNXR178238: RXN-2201.c

Reaction: a proteinogenic amino acid + 4-methylsulfanyl-2-oxobutanoate = 2-Oxo-Acids + L-methionine
Not balanced or not checked.
Compounds:
- a proteinogenic amino acid (MNXM1075; metacycM:Amino-Acids-20), C2H4NO2*, charge 0, SMILES [*][C@H]([NH3+])C(=O)[O-]
- 4-methylsulfanyl-2-oxobutanoate (MNXM276; chebi:16723), C5H7O3S, charge -1, SMILES CSCCC(=O)C(=O)[O-]
- 2-Oxo-Acids (MNXM481103; seedM:cpd28656)
- L-methionine (MNXM738804; chebi:57844), C5H11NO2S, charge 0, SMILES CSCC[C@H]([NH3+])C(=O)[O-]
EC numbers: 2.6.1.-

The same reaction in each source database:
- ModelSEED rxn28265 (RXN-2201.c): L-Methionine + 2-Oxo-Acids = 4-methylthio 2-oxobutyrate + Amino-Acids-20
